Pathway figure: IPA-based pathway analysis of differential expressed genes
Paper: Genomic instability influences the transcriptome and proteome in endometrial cancer subtypes. Jens K Habermann, et al. Mol Cancer. 2011;10:132-132. PMC3261822, F3
Text mining of the figure suggests these Homo sapiens genes: ADAM9, ITGA3, AKR1C4, TTK, ITPR2, SOD2, ISG20, BMP4, PCOLCE, ITPR3, ELANE, CYP1B1, TNFRSF12A, HBB, EIF4A3, SATB1, MPP3, ANGPTL4, ACOX1, CTSH, EOMES, NDRG4, CST3, RUVBL2, VPS72, SPOCK3, MYC, EAF1, SCARB1, ELL2, CPD, ARF3, PDX1, RABGAP1L

Caption: IPA-based pathway analysis of differential expressed genes. (a) Red and green designations indicate over- and underexpressed genes in the respective groups. Blue arrows and circulations indicate central nodes of the networks. (b) Red and green designations indicate over- and underexpressed genes in the respective groups. Blue arrows and circulations indicate central nodes of the networks.
